Reaction: H2O + Lactoylglutathione <-> Reduced glutathione + D-Lactate (SABIO-RK)

Bos taurus: hydroxyacylglutathione hydrolase (EC 3.1.2.6).
  H2O + Lactoylglutathione => Reduced glutathione + D-Lactate; recombinant; pH 7.2, 25 °C; concentration(Lactoylglutathione) 1e-05 to 0.005 M, Vmax 0.0002 katal g^-1, kcat/Km(Lactoylglutathione) 2.3e+04 M^-1 s^-1, Km(Lactoylglutathione) 0.00019 ± 1e-06 M
Trypanosoma brucei: hydroxyacylglutathione hydrolase (EC 3.1.2.6), glxII (Q6KF36). Source: Glyoxalase II of African trypanosomes is trypanothione-dependent (PMID 14976196).
  H2O + Lactoylglutathione => Reduced glutathione + D-Lactate; recombinant; pH 7.2, 25 °C; Km(Lactoylglutathione) 0 to 0.003 M, concentration(Lactoylglutathione) 1e-05 to 0.005 M, Vmax 0.0001333 katal g^-1, kcat/Km(Lactoylglutathione) 1500 M^-1 s^-1